EC 3.1.1.2: arylesterase (BRENDA) (part 7 of 10)
Reaction: a phenyl acetate + H2O = a phenol + acetate

Source tissue (continued):
- blood serum (enzyme activity against the phenylacetate is higher, and phenotype-dependent, only in diabetic patients with type II diabetes mellitus. Less antiatherogenic paraoxonase B allele is more frequent in type II diabetes mellitus than in the healthy population. Their lipid status is more atherogenic, which could indicate a risk of premature atherosclerosis); Homo sapiens [Juretic 2006]
- blood serum (in serum, the esterase is tightly bound to the high density lipoproteins, particularly apo A-l); Homo sapiens [La Du 1993]
- blood serum (in the blood of Gulf War veterans who developed delayed neurotoxicity symptoms the levels of serum paraoxonase (PON1) isozyme type Q is significantly lower than in the control, unaffected veteran group); Homo sapiens [La Du 2001]
- blood serum (of A and B phenotypes. Human serum contains a single enzyme with both paraoxonase and arylesterase activities); Homo sapiens [Gan 1991]
- blood serum (phenylketonuric patients. Paraoxonase/arylesterase activities are strongly related to the dietary control of phenylketonuric patients); Homo sapiens [Schulpis 2007b]
- brain; Mus musculus [Chang 2008]
- bronchial epithelial cell; Homo sapiens [Antognelli 2009]
- cerebral cortex; Cavia porcellus [Bosmann 1972]
- esophageal squamous cell carcinoma cell; Homo sapiens [Krzystek-Korpacka 2008]
- gastroesophageal adenocarcinoma cell; Homo sapiens [Krzystek-Korpacka 2008]
- intestine; Homo sapiens [Parker-Katiraee 2008]
- J774A.1 cell; Mus musculus [Rozenberg 2008]
- kidney; Mus musculus, Homo sapiens [Chang 2008, Parker-Katiraee 2008]
- liver; Rattus norvegicus, Mus musculus [Pond 1998, Rodrigo 2003, Abraham 2008, Chang 2008, Jaichander 2008, Harisa 2011, Kartkaya 2013]
- liver (highest expression); Homo sapiens [Parker-Katiraee 2008]
- liver (the enzyme is expressed mainly in the liver); Homo sapiens [Hu 2009]
- liver (the enzyme is synthesized in the liver); Homo sapiens [Kasprzak 2009, Camuzcuoglu 2009a]
- liver (two proteins capable of hydrolyzing paraoxon are present in rat liver microsomes, enzyme form M1 and M2); Rattus norvegicus [Rodrigo 1999]
- lung; Homo sapiens [Parker-Katiraee 2008]
- macrophage; Mus musculus [Rozenberg 2008]
- monocyte; Homo sapiens [Solmaz Avcikurt 2018]
- muscle; Homo sapiens [Parker-Katiraee 2008]
- pancreas (high expression); Homo sapiens [Parker-Katiraee 2008]
- placenta; Homo sapiens [Parker-Katiraee 2008]
- plasma; Bos taurus, Homo sapiens [Don 1975, Nguyen 2009, Hofmann 2009, Samra 2010, Renault 2010]
- serum; Homo sapiens, Rattus norvegicus, Mus musculus, Oryctolagus cuniculus, Bos taurus [Reiner 1995, Lorentz 2001, Sirivarasai 2007, Farid 2008, Kanamori-Kataoka 2009, Efrat 2009, Lopez-Oliva 2009, Garces 2008, Dullaart 2009, Nus 2008, Abraham 2008, Rozenberg 2008, Keskin 2009, Rock 2008, Moren 2008, Hu 2009, Karikas 2009, Popa 2009, Camuzcuoglu 2009b, Valiyaveettil 2010, Valiyaveettil 2011a, Moghtaderi 2011, Hashemi 2011, Cayir 2010, Bayrak 2011]
- serum; further papers [Duygu 2011, Valiyaveettil 2011b, Erzengin 2014, Debord 2014, Rosenblat 2012, Olama 2013, Tekin Koruk 2012]
- serum (the enzyme activity is significantly lower in serum from patients with hyperemesis gravidarum than in serum from healthy individuals); Homo sapiens [Aksoy 2009]
- serum (the enzyme is exclusively located on high density lipoprotein in serum); Homo sapiens [Yildiz 2008]
- serum (the enzyme is secreted into the serum); Homo sapiens [Camuzcuoglu 2009a]
- serum (two forms: type A and B); Homo sapiens [Debord 1998]
- shoot; Triticum aestivum [Cummins 2001]
- stomach; Homo sapiens [Parker-Katiraee 2008]
- testis; Mus musculus [Chang 2008]
- U-937 cell; Homo sapiens [Solmaz Avcikurt 2018]

Post-translational modification:
- glycoprotein; Homo sapiens [Draganov 2005, Kanamori-Kataoka 2009, Hu 2009, Cebi 2015]
- glycoprotein (at least 2 N-linked sugar chains, contains sialic acid residues); Homo sapiens, Oryctolagus cuniculus [Kuo 1995]
- glycoprotein (contains high-mannose N-glycan chains. Enzymatic deglycosylation does not inhibit antioxidant activity of rPON1A); Homo sapiens [Brushia 2001]
- glycoprotein (the enzyme has up to three sugar chains per molecule, and carbohydrate represents 15.8% of the total weight); Homo sapiens [Gan 1991]
- side-chain modification (glycoprotein); Petroselinum crispum [Matern 1983]
- side-chain modification (lipoprotein); Bos taurus [Don 1975, Kitchen 1973]

Variants:
- mutant rePON1-G2E6, 91% identity with wild-type and several variations deriving from human, mouse or rat wild-type enzyme, crystal structure; Oryctolagus cuniculus [Harel 2004]
- the presence of a (His)6-tag at the N-terminus and at both the N- and C-termini decreases the enzymatic activity of the recombinant protein. The activity is unaffected by the presence of a (His)6-tag at its C-terminus; Homo sapiens [Bajaj 2014]
- C105A (site-directed mutagenesis, 55.9% of the wild-type activity with substrate 4-nitrophenyl butyrate); Lactobacillus helveticus [Fenster 2000]
- C105S (mutant shows 24.0% activity compared to the wild type enzyme); Saccharolobus solfataricus [Park 2008]
- C107S (mutant shows 30.8% activity compared to the wild type enzyme); Saccharolobus solfataricus [Park 2008]
- C129S (mutant shows 3.6% activity compared to the wild type enzyme); Saccharolobus solfataricus [Park 2008]
- C284A (mutant with 44fold reduced paraoxonase activity); Homo sapiens [Billecke 2000]
- C284D (no enzymic activity); Homo sapiens [Yeung 2004]
- D183N (the mutant disfavors paraoxon binding due to its charged nature and possible electrostatic repulsion with the phosphate group of paraoxon); Homo sapiens [Hu 2009]
- D251N (mutant shows 0.6% activity compared to the wild type enzyme); Saccharolobus solfataricus [Park 2008]
- D269E (no enzymic activity); Homo sapiens [Yeung 2004]
- D54N (no enzymic activity); Homo sapiens [Yeung 2004]
- E14K (Tm-value for the mutant enzyme is 6°C lower than wild-type Tm-value. The efficiency of methyl-paraoxon hydrolysis is similar for wild-type and the mutants, whereas the mutants exhibit higher catalytic efficiency against ethyl-paraoxon than the wild-type. The mutants exhibit a heavily reduced N-acyl-homoserine lactonase-, delta-lactonase- and gamma-lactonase activity); Sulfolobus islandicus [Hiblot 2012]
- E14K/Y34Q (Tm-value for the mutant enzyme is 4°C lower than wild-type Tm-value. The efficiency of methyl-paraoxon hydrolysis is similar for wild-type and the mutants, whereas the mutants exhibit higher catalytic efficiency against ethyl-paraoxon than the wild-type. The mutants exhibit a heavily reduced N-acyl-homoserine lactonase-, delta-lactonase- and gamma-lactonase activity); Sulfolobus islandicus [Hiblot 2012]
- E313A (slightly decreased activity); Homo sapiens [Yeung 2004]
- E314A (enzymic activity similar to wild-type); Homo sapiens [Yeung 2004]
- F222D (no enzymic activity); Homo sapiens [Yeung 2004]
- F222D (the mutation abolishes both esterase and enzyme activity of PON1); Homo sapiens [Hu 2009]
- F222Y (hydrolysis of phenyl acetate, but not of paraoxon); Homo sapiens [Yeung 2005]
- F222Y (increased activity with phenyl acetate, no activity with paraoxon); Homo sapiens [Yeung 2004]
- F222Y (the mutation abolishes the PON activity of enzyme but retains the esterase activity with a 1.5fold increase in KM for phenyl acetate); Homo sapiens [Hu 2009]
- G11A (slightly enhanced activity with phenyl acetate and paraoxon); Homo sapiens [Yeung 2004]
- G11C (slightly enhanced activity with phenyl acetate and paraoxon); Homo sapiens [Yeung 2004]
- G11S (slightly enhanced activity with phenyl acetate and paraoxon); Homo sapiens [Yeung 2004]
- H115A (activity with phenyl acetate is 0.3% compared to wild-type activity, activity with 2-naphthyl acetate is 0.3% of wild-type activity); Homo sapiens [Khersonsky 2006]
- H115Q (activity with phenyl acetate is 0.6% compared to wild-type activity, activity with 2-naphthyl acetate is 1% of wild-type activity); Homo sapiens [Khersonsky 2006]
- H115W (activity with phenyl acetate is 0.06% compared to wild-type activity, activity with 2-naphthyl acetate is 0.3% of wild-type activity); Homo sapiens [Khersonsky 2006]
- H115W (mutation results in decrease in the affinity and the rate of catalysis of the enzyme); Homo sapiens [Bajaj 2014]
- H115W (no enzymic activity with phenyl acetate, increased activity with paraoxon); Homo sapiens [Yeung 2004]
- H115W (no hydrolysis of phenyl acetate, but hydrolysis of paraoxon. Phenyl acetate can act as an inhibitor); Homo sapiens [Yeung 2005]
- H115W (the mutant shows a 2fold increase in enzyme activity compared to the wild type enzyme); Homo sapiens [Hu 2009]
- H115W/N133S (no enzymic activity with phenyl acetate, slightly decreased activity with paraoxon); Homo sapiens [Yeung 2004]
- H115W/N133S (no hydrolysis of phenyl acetate, but hydrolysis of paraoxon); Homo sapiens [Yeung 2005]
- H115W/R192K (partially restores the phenyl acetate-hydrolyzing activity of mutant H115W); Homo sapiens [Bajaj 2014]
- H115W/R192Q (complete loss of phenyl acetate-hydrolyzing activity); Homo sapiens [Bajaj 2014]
- H115W/T332/V346A (site-directed mutagenesis, the mutant shows no activity with phenylacetate compared to wild-type); Oryctolagus cuniculus [Le 2015]
- H115W/T332S (site-directed mutagenesis, the mutant shows no activity with phenylacetate compared to wild-type); Oryctolagus cuniculus [Le 2015]
- H115W/V346A (site-directed mutagenesis, the mutant shows no activity with phenylacetate compared to wild-type); Oryctolagus cuniculus [Le 2015]
- H134Q (activity with phenyl acetate is 9.9% compared to wild-type activity, activity with 2-naphthyl acetate is 3.1% of wild-type activity); Homo sapiens [Khersonsky 2006]
- H134W (no enzymic activity); Homo sapiens [Yeung 2004]
- H134Y (no enzymic activity); Homo sapiens [Yeung 2004]
- H137A (site-directed mutagenesis, 17.4% of the wild-type activity with substrate 4-nitrophenyl butyrate); Lactobacillus helveticus [Fenster 2000]
- H164A (site-directed mutagenesis, inactive mutant); Lactobacillus helveticus [Fenster 2000]
- H184Q (activity with phenyl acetate is 32% compared to wild-type activity, activity with 2-naphthyl acetate is 66% of wild-type activity); Homo sapiens [Khersonsky 2006]
- H184T (activity with phenyl acetate is 27% compared to wild-type activity, activity with 2-naphthyl acetate is 35% of wild-type activity); Homo sapiens [Khersonsky 2006]
- H281N (mutant shows 19.4% activity compared to the wild type enzyme); Saccharolobus solfataricus [Park 2008]
- H285D (no enzymic activity); Homo sapiens [Yeung 2004]
- H285Q (activity with phenyl acetate is 12% compared to wild-type activity, activity with 2-naphthyl acetate is 19% of wild-type activity); Homo sapiens [Khersonsky 2006]
- H285S (activity with phenyl acetate is 10% compared to wild-type activity, activity with 2-naphthyl acetate is 61% of wild-type activity); Homo sapiens [Khersonsky 2006]
- H285Y (no enzymic activity); Homo sapiens [Yeung 2004]
- H56A (site-directed mutagenesis, 30.0% of the wild-type activity with substrate 4-nitrophenyl butyrate); Lactobacillus helveticus [Fenster 2000]
- I74F (site-directed mutagenesis, the mutant shows reduced activity with phenylacetate compared to wild-type); Oryctolagus cuniculus [Le 2015]
- I74F/H115W (site-directed mutagenesis, the mutant shows no activity with phenylacetate compared to wild-type); Oryctolagus cuniculus [Le 2015]
- I74F/H115W/T332 (site-directed mutagenesis, the mutant shows no activity with phenylacetate compared to wild-type); Oryctolagus cuniculus [Le 2015]
- I74F/H115W/V346A (site-directed mutagenesis, the mutant shows no activity with phenylacetate compared to wild-type); Oryctolagus cuniculus [Le 2015]
- I74F/T332S (site-directed mutagenesis, the mutant shows reduced activity with phenylacetate compared to wild-type); Oryctolagus cuniculus [Le 2015]
- I74F/V346A (site-directed mutagenesis, the mutant shows reduced activity with phenylacetate compared to wild-type); Oryctolagus cuniculus [Le 2015]
- L55M (naturally occuring polymorphism, allele frequency in relation to exposure of individuals to organophosphates, overview); Homo sapiens [Sirivarasai 2007]
- L55M (naturally occuring polymorphism, the paraoxonase activity of the enzyme is altered); Homo sapiens [Sirivarasai 2007]
- L55M (the polymorphism accounts for 73% of PON1 activity); Homo sapiens [Garces 2008]
- L69F (no enzymic activity); Homo sapiens [Yeung 2004]
- L69G/S111T/H115W/H134R/R192K/F222S/T332S (mutant designed for expression in Escherichia coli in soluble and active form. Mutant shows about 45% of phenyl acetate hydrolyzing activity of wild-type); Homo sapiens [Bajaj 2013]
- L69V (the mutant shows a 4-16fold increase in enzyme activity compared to the wild type enzyme); Homo sapiens [Hu 2009]
- L69V/V369A (the mutant shows increased paraoxon binding affinity compared to the wild type enzyme); Homo sapiens [Hu 2009]
- N133S (enzymic activity similar to wild-type); Homo sapiens [Yeung 2004]
- N168E (no enzymic activity); Homo sapiens [Yeung 2004]
- N224A (no enzymic activity); Homo sapiens [Yeung 2004]
- Q192R (a naturally occuring polymorphism, 192QQ, 192RR or 192QR, that reduces PON1 activity and increases the risk of ischemic stroke, genotyping and phenotyping, allele frequency, the paraoxonase/arylesterase activity ratio is unaltered); Homo sapiens [Can Demirdoegen 2008]
- Q192R (naturally occuring polymorphism, allele frequency in relation to exposure of individuals to organophosphates, overview); Homo sapiens [Sirivarasai 2007]
- Q192R (naturally occuring polymorphism, the paraoxonase activity of the enzyme is altered); Homo sapiens [Sirivarasai 2007]
- Q192R (paraoxon is less efficiently hydrolysed compared to the wild type enzyme); Homo sapiens [Krzystek-Korpacka 2008]
- Q192R (the mutant shows lower Vmax and kcat/Km values for soman and sarin than the wild type enzyme); Homo sapiens [Kanamori-Kataoka 2009]
- Q192R (the mutation is related to vascular disease and variation in the enzyme activity); Homo sapiens [Zargari 2016]
- Q192R (the polymorphism accounts for 69% of PON1 activity, the 192RR genotype carriers have the highest PON1 activity, whereas the the 192QQ genotype carriers have the lowest activity, with the heterozygote 192Q/R having intermediate activity); Homo sapiens [Garces 2008]
- R192Q (a naturally occuring polymorphism, 192QQ, 192RR or 192QR, that reduces PON1 activity and increases the risk of ischemic stroke, genotyping and phenotyping, allele frequency, the paraoxonase/arylesterase activity ratio is unaltered); Homo sapiens [Can Demirdoegen 2008]
- R192Q (the polymorphic residue R192Q interacts with the leaving group of paraoxon, suggesting it plays an important role in the proper positioning of this substrate in the active site); Homo sapiens [Hu 2009]
- S10A (site-directed mutagenesis, inactive mutant); Lactobacillus helveticus [Fenster 2000]
- S10A completely loses activity; Sinorhizobium meliloti 1021 [Hwang 2010]
- S112A (site-directed mutagenesis, 99.5% of the wild-type activity with substrate 4-nitrophenyl butyrate); Lactobacillus helveticus [Fenster 2000]
- S138G (site-directed mutagenesis, 99.2% of the wild-type activity with substrate 4-nitrophenyl butyrate); Lactobacillus helveticus [Fenster 2000]
- S155A (site-directed mutagenesis, 99.0% of the wild-type activity with substrate 4-nitrophenyl butyrate); Lactobacillus helveticus [Fenster 2000]
- S156A (mutant shows 0.012% activity compared to the wild type enzyme); Saccharolobus solfataricus [Park 2008]
- S193P (the mutation increases phosphotriesterase activity of enzyme); Homo sapiens [Hu 2009]
- S42A (site-directed mutagenesis, 33.2% of the wild-type activity with substrate 4-nitrophenyl butyrate); Lactobacillus helveticus [Fenster 2000]
- S44A (site-directed mutagenesis, 33.7% of the wild-type activity with substrate 4-nitrophenyl butyrate); Lactobacillus helveticus [Fenster 2000]
- T332S (site-directed mutagenesis, the mutant shows 2fold increased activity with phenylacetate compared to wild-type); Oryctolagus cuniculus [Le 2015]
- T332S/V346A (site-directed mutagenesis, the mutant shows reduced activity with phenylacetate compared to wild-type); Oryctolagus cuniculus [Le 2015]
- V304A (no enzymic activity); Homo sapiens [Yeung 2004]
- V346A (site-directed mutagenesis, the mutant shows reduced activity with phenylacetate compared to wild-type); Oryctolagus cuniculus [Le 2015]
- V346A (the mutant shows a 4-16fold increase in enzyme activity compared to the wild type enzyme); Homo sapiens [Hu 2009]
- Y34Q (Tm-value for the mutant enzyme is 8°C lower than wild-type Tm-value. The efficiency of methyl-paraoxon hydrolysis is similar for wild-type and the mutants, whereas the mutants exhibit higher catalytic efficiency against ethyl-paraoxon than the wild-type. The mutants exhibit a heavily reduced N-acyl-homoserine lactonase-, delta-lactonase- and gamma-lactonase activity); Sulfolobus islandicus [Hiblot 2012]

References:
[Matern 1983] Matern, U. Acylhydrolases from parsley (Petroselinum hortense). Relative distribution and properties of four esterases hydrolyzing malonic acid hemiesters of flavonoid glucosides (1983), Arch. Biochem. Biophys., 224, 261-271.
[Don 1975] Don, M.M.; Masters, C.J.; Winzor, D.J. Further evidence for the concept of bovine plasma arylesterase as a lipoprotein (1975), Biochem. J., 151, 625-630.
[Kitchen 1973] Kitchen, B.J.; Masters, C.J.; Winzor, D.J. Effects of lipid removal on the molecular size and kinetic properties of bovine plasma arylesterase (1973), Biochem. J., 135, 93-99.
[Bosmann 1972] Bosmann, H.B. Membrane marker enzymes. Characterization of an arylesterase of guinea pig cerebral cortex utilizing p-nitrophenyl acetate as substrate (1972), Biochim. Biophys. Acta, 276, 180-191.
[Reiner 1995] Reiner, E.; Simeon-Rudolf, V.; Skrinjaric-Spoljar, M. Catalytic properties and distribution profiles of paraoxonase and cholinesterase phenotypes in human sera (1995), Toxicol. Lett., 82/83, 447-452.
[Gan 1991] Gan, K.N.; Smolen, A.; Eckerson, H.W.; La Du, B.N. Purification of human serum paraoxonase/arylesterase. Evidence for one esterase catalyzing both activities (1991), Drug Metab. Dispos., 19, 100-106.
[Pond 1998] Pond, A.L.; Chambers, H.W.; Coyne, C.P.; Chamers, J.E. Purification of two rat hepatic proteins with A-esterase activity toward chlorpyrifos-oxon and paraoxon (1998), J. Pharmacol. Exp. Ther., 286, 1404-1411.
[Debord 1998] Debord, J.; Dantoine, T.; Bollinger, J.C.; Abraham, M.H.; Verneuil, B.; Merle, L. Inhibition of arylesterase by aliphatic alcohols (1998), Chem. Biol. Interact., 113, 105-115.
[La Du 1993] La Du, B.N.; Adkins, S.; Kuo, C.L.; Lipsig, D. Studies on human serum paraoxonase/arylesterase (1993), Chem. Biol. Interact., 87, 25-34.
[Rodrigo 1999] Rodrigo, L.; Gil, F.; Hernandez, A.F.; Pla, A. Identification of two rat liver proteins with paraoxonase activity: biochemical evidence for the identity of paraoxonase and arylesterase (1999), Chem. Biol. Interact., 119-120, 263-275.
[Kuo 1995] Kuo, C.L.; La Du, B.N. Comparison of purified human and rabbit serum paraoxonases (1995), Drug Metab. Dispos., 23, 935-944.
[La Du 2001] La Du, B.N.; Billecke, S.; Hsu, C.; Haley, R.W.; Broomfield, C.A. Serum paraoxonase (PON1) isozymes: the quantitative analysis of isozymes affecting individual sensitivity to environmental chemicals (2001), Drug Metab. Dispos., 29, 566-569.
[Rodrigo 2003] Rodrigo, L.; Gil, F.; Hernandez, A.F.; Lopez, O.; Pla, A. Identification of paraoxonase 3 in rat liver microsomes: purification and biochemical properties (2003), Biochem. J., 376, 261-268.
[Lorentz 2001] Lorentz, K.; Wirtz, W.; Weiss, T. Continuous monitoring of arylesterase in human serum (2001), Clin. Chim. Acta, 308, 69-78.
[Billecke 2000] Billecke, S.; Draganov, D.; Counsell, R.; Stetson, P.; Watson, C.; Hsu, C.; La Du, B.N. Human serum paraoxonase (PON1) isozymes Q and R hydrolyze lactones and cyclic carbonate esters (2000), Drug Metab. Dispos., 28, 1335-1342.
[Fenster 2000] Fenster, K.M.; Parkin, K.L.; Steele, J.L. Characterization of an arylesterase from Lactobacillus helveticus CNRZ32 (2000), J. Appl. Microbiol., 88, 572-583.
[Brushia 2001] Brushia, R.J.; Forte, T.M.; Oda, M.N.; La Du, B.N.; Bielicki, J.K. Baculovirus-mediated expression and purification of human serum paraoxonase 1A (2001), J. Lipid Res., 42, 951-958.
[Cummins 2001] Cummins, I.; Burnet, M.; Edwards, R. Biochemical characterization of esterases active in hydrolysing xenobiotics in wheat and competing weeds (2001), Physiol. Plant., 113, 477-485.
[Yeung 2004] Yeung, D.T.; Josse, D.; Nicholson, J.D.; Khanal, A.; McAndrew, C.W.; Bahnson, B.J.; Lenz, D.E.; Cerasoli, D.M. Structure/function analyses of human serum paraoxonase (HuPON1) mutants designed from a DFPase-like homology model (2004), Biochim. Biophys. Acta, 1702, 67-77.
[Yeung 2005] Yeung, D.T.; Lenz, D.E.; Cerasoli, D.M. Analysis of active-site amino-acid residues of human serum paraoxonase using competitive substrates (2005), FEBS J., 272, 2225-2230.
[Khersonsky 2006] Khersonsky, O.; Tawfik, D.S. The histidine 115-histidine 134 dyad mediates the lactonase activity of mammalian serum paraoxonases (2006), J. Biol. Chem., 281, 7649-7656.
[Draganov 2005] Draganov, D.I.; Teiber, J.F.; Speelman, A.; Osawa, Y.; Sunahara, R.; La Du, B.N. Human paraoxonases (PON1, PON2, and PON3) are lactonases with overlapping and distinct substrate specificities (2005), J. Lipid Res., 46, 1239-1247.
[Harel 2004] Harel, M.; Aharoni, A.; Gaidukov, L.; Brumshtein, B.; Khersonsky, O.; Meged, R.; Dvir, H.; Ravelli, R.B.G.; McCarthy, A.; Toker, L.; Silman, I.; Sussman, J.L.; Tawfik, D.S. Structure and evolution of the serum paraoxonase family of detoxifying and anti-atherosclerotic enzymes (2004), Nat. Struct. Mol. Biol., 11, 412-419.
[Juretic 2006] Juretic, D.; Motejlkova, A.; Kunovi?, B.; Reki?, B.; Flegar-Mestri?, Z.; Vuji?, L.; Mesi?, R.; Lukac-Bajalo, J.; Simeon-Rudolf, V. Paraoxonase/arylesterase in serum of patients with type II diabetes mellitus (2006), Acta Pharm., 56, 59-68.
[Sirivarasai 2007] Sirivarasai, J.; Kaojarern, S.; Yoovathaworn, K.; Sura, T. Paraoxonase (PON1) polymorphism and activity as the determinants of sensitivity to organophosphates in human subjects (2007), Chem. Biol. Interact., 168, 184-192.
[Can Demirdoegen 2008] Can Demirdoegen, B.; Tuerkanoglu, A.; Bek, S.; Sanisoglu, Y.; Demirkaya, S.; Vural, O.; Arinc, E.; Adali, O. Paraoxonase/arylesterase ratio, PON1 192Q/R polymorphism and PON1 status are associated with increased risk of ischemic stroke (2008), Clin. Biochem., 41, 1-9.
[Schulpis 2007b] Schulpis, K.H.; Bartzeliotou, A.; Tsakiris, S.; Gounaris, A.; Papassotiriou, I. Serum paraoxonase/arylesterase activities in phenylketonuric patients on diet (2007), Eur. J. Clin. Nutr., 61, 803-808.
[Farid 2008] Farid, A.S.; Nakahara, K.; Murakami, N.; Hayashi, T.; Horii, Y. Decreased serum paraoxonase-1 activity during intestinal nematode (Nippostrongylus brasiliensis) infection in rats (2008), Am. J. Trop. Med. Hyg., 78, 770-776.
[Kanamori-Kataoka 2009] Kanamori-Kataoka, M.; Seto, Y. Paraoxonase activity against nerve gases measured by capillary electrophoresis and characterization of human serum paraoxonase (PON1) polymorphism in the coding region (Q192R) (2009), Anal. Biochem., 385, 94-100.
[Efrat 2009] Efrat, M.; Rosenblat, M.; Mahmood, S.; Vaya, J.; Aviram, M. Di-oleoyl phosphatidylcholine (PC-18:1) stimulates paraoxonase 1 (PON1) enzymatic and biological activities: in vitro and in vivo studies (2009), Atherosclerosis, 202, 461-469.
[Lopez-Oliva 2009] Lopez-Oliva, E.; Nus, M.; Agis-Torres, A.; Villaro, W.; Sanchez-Montero, J.M.; Munoz-Martinez, E.; Sanchez-Muniz, F.J. Growth hormone improves lipoprotein concentration and arylesterase activity in mice with an atherogenic lipid profile induced by lactalbumin (2009), Br. J. Nutr., 101, 518-526.
[Yildiz 2008] Yildiz, A.; Gur, M.; Demirbag, R.; Yilmaz, R.; Akyol, S.; Aslan, M.; Erel, O. Paraoxonase and arylesterase activities in untreated dipper and non-dipper hypertensive patients (2008), Clin. Biochem., 41, 779-784.
[Krzystek-Korpacka 2008] Krzystek-Korpacka, M.; Boehm, D.; Matusiewicz, M.; Diakowska, D.; Grabowski, K.; Gamian, A. Paraoxonase 1 (PON1) status in gastroesophageal malignancies and associated paraneoplastic syndromes - connection with inflammation (2008), Clin. Biochem., 41, 804-811.
[Kasprzak 2009] Kasprzak, M.; Iskra, M.; Majewski, W.; Wielkoszynski, T. Arylesterase and paraoxonase activity of paraoxonase (PON1) affected by ischemia in the plasma of patients with arterial occlusion of the lower limbs (2009), Clin. Biochem., 42, 50-56.
[Garces 2008] Garces, C.; Lopez-Simon, L.; Rubio, R.; Benavente, M.; Cano, B.; Ortega, H.; de Oya, M. High-density lipoprotein cholesterol and paraoxonase 1 (PON1) genetics and serum PON1 activity in prepubertal children in Spain (2008), Clin. Chem. Lab. Med., 46, 809-813.
[Dullaart 2009] Dullaart, R.P.; de Vries, R.; Sluiter, W.J.; Voorbij, H.A. High plasma C-reactive protein (CRP) is related to low paraoxonase-I (PON-I) activity independently of high leptin and low adiponectin in type 2 diabetes mellitus (2009), Clin. Endocrinol. (Oxf.), 70, 221-226.
[Nus 2008] Nus, M.; Sanchez-Muniz, F.J.; Gago, J.V.; Lopez-Oliva, E.; Sanchez-Montero, J.M. Determination of rat and mice arylesterase activity using serum mimetics (2008), Enzyme Microb. Technol., 43, 252-256.
[Abraham 2008] Abraham, P.; Sugumar, E. Increased glutathione levels and activity of PON1 (phenyl acetate esterase) in the liver of rats after a single dose of cyclophosphamide: a defense mechanism? (2008), Exp. Toxicol. Pathol., 59, 301-306.
[Rozenberg 2008] Rozenberg, O.; Shiner, M.; Aviram, M.; Hayek, T. Paraoxonase 1 (PON1) attenuates diabetes development in mice through its antioxidative properties (2008), Free Radic. Biol. Med., 44, 1951-1959.
[Chang 2008] Chang, P.; Long, D.; Sun, Q.; Wang, Q.; Bu, Y.; Wu, Y. Identification and characterization of a splice variant of the catalytic domain of mouse NTE-related esterase (2008), Gene, 417, 43-50.
[Camuzcuoglu 2009a] Camuzcuoglu, H.; Arioz, D.T.; Toy, H.; Kurt, S.; Celik, H.; Erel, O. Serum paraoxonase and arylesterase activities in patients with epithelial ovarian cancer (2009), Gynecol. Oncol., 112, 481-485.
[Parker-Katiraee 2008] Parker-Katiraee, L.; Bousiaki, E.; Monk, D.; Moore, G.E.; Nakabayashi, K.; Scherer, S.W. Dynamic variation in allele-specific gene expression of Paraoxonase-1 in murine and human tissues (2008), Hum. Mol. Genet., 17, 3263-3270.
[Keskin 2009] Keskin, M.; Dolar, E.; Dirican, M.; Kiyici, M.; Yilmaz, Y.; Gurel, S.; Nak, S.G.; Erdinc, S.; Gulten, M. Baseline and salt-stimulated paraoxonase and arylesterase activities in patients with chronic liver disease: Relation with disease severity (2009), Intern. Med. J., 39, 243-248.
[Rock 2008] Rock, W.; Rosenblat, M.; Miller-Lotan, R.; Levy, A.P.; Elias, M.; Aviram, M. Consumption of wonderful variety pomegranate juice and extract by diabetic patients increases paraoxonase 1 association with high-density lipoprotein and stimulates its catalytic activities (2008), J. Agric. Food Chem., 56, 8704-8713.
[Park 2008] Park, Y.J.; Yoon, S.J.; Lee, H.B. A novel thermostable arylesterase from the archaeon Sulfolobus solfataricus P1: purification, characterization, and expression (2008), J. Bacteriol., 190, 8086-8095.
[Aksoy 2009] Aksoy, H.; Aksoy, A.N.; Ozkan, A.; Polat, H. Serum lipid profile, oxidative status, and paraoxonase 1 activity in hyperemesis gravidarum (2009), J. Clin. Lab. Anal., 23, 105-109.
[Moren 2008] Moren, X.; Deakin, S.; Liu, M.L.; Taskinen, M.R.; James, R.W. HDL subfraction distribution of paraoxonase-1 and its relevance to enzyme activity and resistance to oxidative stress (2008), J. Lipid Res., 49, 1246-1253.
[Jaichander 2008] Jaichander, P.; Selvarajan, K.; Garelnabi, M.; Parthasarathy, S. Induction of paraoxonase 1 and apolipoprotein A-I gene expression by aspirin (2008), J. Lipid Res., 49, 2142-2148.
[Hu 2009] Hu, X.; Jiang, X.; Lenz, D.E.; Cerasoli, D.M.; Wallqvist, A. In silico analyses of substrate interactions with human serum paraoxonase 1 (2009), Proteins, 75, 486-498.
[Karikas 2009] Karikas, G.A.; Schulpis, K.H.; Bartzeliotou, A.; Regoutas, S.; Thanopoulou, C.; Papaevangelou, V.; Giannoulia-Karantana, A.; Papassotiriou, I.; Fytou-Pallikari, A. Early effects of sodium valproate monotherapy on serum paraoxonase/arylesterase activities (2009), Scand. J. Clin. Lab. Invest., 69, 31-35.
[Nguyen 2009] Nguyen, S.D.; Hung, N.D.; Cheon-Ho, P.; Ree, K.M.; Dai-Eun, S. Oxidative inactivation of lactonase activity of purified human paraoxonase 1 (PON1) (2009), Biochim. Biophys. Acta, 1790, 155-160.
[Hofmann 2009] Hofmann, J.; Keifer, M.; Furlong, C.; De Roos, A.; Farin, F.; Fenske, R.; van Belle, G.; Checkoway, H. Serum cholinesterase inhibition in relation to paraoxonase-1 (PON1) status among organophosphate-Exposed agricultural pesticide handlers (2009), Environ. Health Perspect., 117, 1402-1408.
[Popa 2009] Popa, C.; van Tits, L.J.; Barrera, P.; Lemmers, H.L.; van den Hoogen, F.H.; van Riel, P.L.; Radstake, T.R.; Netea, M.G.; Roest, M.; Stalenhoef, A.F. Anti-inflammatory therapy with tumour necrosis factor alpha inhibitors improves high-density lipoprotein cholesterol antioxidative capacity in rheumatoid arthritis patients (2009), Ann. Rheum. Dis., 68, 868-872.
[Samra 2010] Samra, Z.Q.; Shabir, S.; Rehmat, Z.; Zaman, M.; Nazir, A.; Dar, N.; Athar, M.A. Synthesis of cholesterol-conjugated magnetic nanoparticles for purification of human paraoxonase 1 (2010), Appl. Biochem. Biotechnol., 162, 671-686.
[Antognelli 2009] Antognelli, C.; Gambelunghe, A.; Del Buono, C.; Murgia, N.; Talesa, V.N.; Muzi, G. Crystalline silica Min-U-Sil 5 induces oxidative stress in human bronchial epithelial cells BEAS-2B by reducing the efficiency of antiglycation and antioxidant enzymatic defenses (2009), Chem. Biol. Interact., 182, 13-21.
[Hwang 2010] Hwang, H.; Kim, S.; Yoon, S.; Ryu, Y.; Lee, S.Y.; Kim, T.D. Characterization of a novel oligomeric SGNH-arylesterase from Sinorhizobium meliloti 1021 (2010), Int. J. Biol. Macromol., 46, 145-152.
[Renault 2010] Renault, F.; Carus, T.; Clery-Barraud, C.; Elias, M.; Chabriere, E.; Masson, P.; Rochu, D. Integrative analytical approach by capillary electrophoresis and kinetics under high pressure optimized for deciphering intrinsic and extrinsic cofactors that modulate activity and stability of human paraoxonase (PON1) (2010), J. Chromatogr. B Analyt. Technol. Biomed. Life Sci., 878, 1346-1355.
[Camuzcuoglu 2009b] Camuzcuoglu, H.; Toy, H.; Cakir, H.; Celik, H.; Erel, O. Decreased paraoxonase and arylesterase activities in the pathogenesis of future atherosclerotic heart disease in women with gestational diabetes mellitus (2009), J. Womens Health (Larchmt), 18, 1435-1439.
[Harisa 2011] Harisa, G. L-arginine ameliorates arylesterase/paraoxonase activity of paraoxonase-1 in hypercholesterolemic rats (2011), Asian J. Biochem., 6, 263-272.
[Valiyaveettil 2010] Valiyaveettil, M.; Alamneh, Y.; Biggemann, L.; Soojhawon, I.; Doctor, B.P.; Nambiar, M.P. Efficient hydrolysis of the chemical warfare nerve agent tabun by recombinant and purified human and rabbit serum paraoxonase 1 (2010), Biochem. Biophys. Res. Commun., 403, 97-102.
[Valiyaveettil 2011a] Valiyaveettil, M.; Alamneh, Y.; Rezk, P.; Biggemann, L.; Perkins, M.W.; Sciuto, A.M.; Doctor, B.P.; Nambiar, M.P. Protective efficacy of catalytic bioscavenger, paraoxonase 1 against sarin and soman exposure in guinea pigs (2011), Biochem. Pharmacol., 81, 800-809.
[Moghtaderi 2011] Moghtaderi, A.; Hashemi, M.; Dabiri, S.; Moazeni-Roodi, A.; Hosseini, M. Serum paraoxonase and arylesterase activities in patients with lacunar infarction: a case control study (2011), Clin. Biochem., 44, 288-292.
[Hashemi 2011] Hashemi, M.; Kordi-Tamandani, D.M.; Sharifi, N.; Moazeni-Roodi, A.; Kaykhaei, M.A.; Narouie, B.; Torkmanzehi, A. Serum paraoxonase and arylesterase activities in metabolic syndrome in Zahedan, southeast Iran (2011), Eur. J. Endocrinol., 164, 219-222.
[Cayir 2010] Cayir, K.; Bilici, M.; Tekin, S.; Kara, F.; Turkyilmaz, A.; Yildirim, A. Serum paraoxonase and arylesterase activities in esophageal cancer: A controlled study (2010), Eur. J. Gen. Med., 7, 398-403.
[Bayrak 2011] Bayrak, A.; Bayrak, T.; Demirpence, E.; Kilinc, K. Differential hydrolysis of homocysteine thiolactone by purified human serum (192)Q and (192)R PON1 isoenzymes (2011), J. Chromatogr. B, 879, 49-55.
[Duygu 2011] Duygu, F.; Tekin Koruk, S.; Aksoy, N. Serum paraoxonase and arylesterase activities in various forms of hepatitis B virus infection (2011), J. Clin. Lab. Anal., 25, 311-316.
[Valiyaveettil 2011b] Valiyaveettil, M.; Alamneh, Y.; Biggemann, L.; Soojhawon, I.; Farag, H.A.; Agrawal, P.; Doctor, B.P.; Nambiar, M.P. In vitro efficacy of paraoxonase 1 from multiple sources against various organophosphates (2011), Toxicol. In Vitro, 25, 905-913.
[Hiblot 2012] Hiblot, J.; Gotthard, G.; Chabriere, E.; Elias, M. Structural and enzymatic characterization of the lactonase SisLac from Sulfolobus islandicus (2012), PLoS One, 7, e47028.
[Erzengin 2014] Erzengin, M.; Demir, D.; Arslan, M.; Sinan, S. Purification and characterization of paraoxonase 1 (PON1) from Swiss Black, Holstein, and Montofon bovines (2014), Appl. Biochem. Biotechnol., 173, 1597-1606.
[Bajaj 2014] Bajaj, P.; Aggarwal, G.; Tripathy, R.K.; Pande, A.H. Interplay between amino acid residues at positions 192 and 115 in modulating hydrolytic activities of human paraoxonase 1 (2014), Biochimie, 105, 202-210.
[Debord 2014] Debord, J.; Bollinger, J.C.; Harel, M.; Dantoine, T. Temperature dependence of binding and catalysis for human serum arylesterase/paraoxonase (2014), Biochimie, 97, 72-77.
[Rosenblat 2012] Rosenblat, M.; Ward, S.; Volkova, N.; Hayek, T.; Aviram, M. VLDL triglycerides inhibit HDL-associated paraoxonase 1 (PON1) activity: in vitro and in vivo studies (2012), Biofactors, 38, 292-299.
[Kartkaya 2013] Kartkaya, K.; Oglakci, A.; sentuerk, H.; Bayramoglu, G.; Canbek, M.; Kanbak, G. Investigation of the possible protective role of gallic acid on paraoxanase and arylesterase activities in livers of rats with acute alcohol intoxication (2013), Cell Biochem. Funct., 31, 208-213.
[Bajaj 2013] Bajaj, P.; Tripathy, R.K.; Aggarwal, G.; Pande, A.H. Characterization of human paraoxonase 1 variants suggest that His residues at 115 and 134 positions are not always needed for the lactonase/arylesterase activities of the enzyme (2013), Protein Sci., 22, 1799-1807.
[Olama 2013] Olama, S.M.; Elarman, M.M. Evaluation of paraoxonase and arylesterase activities in Egyptian patients with ankylosing spondylitis (2013), Rheumatol. Int., 33, 1487-1494.
[Tekin Koruk 2012] Tekin Koruk, S.; Aksoy, N.; Hamidanoglu, M.; Karsen, H.; Unlu, S.; Bilinc, H. The activity of paraoxonase and arylesterase in patients with osteomyelitis (2012), Scand. J. Clin. Lab. Invest., 72, 513-517.
[Solmaz Avcikurt 2018] Solmaz Avcikurt, A.; Korkut, O. Effect of certain non-steroidal anti-inflammatory drugs on the paraoxonase 2 (PON2) in human monocytic cell line U937 (2018), Arch. Physiol. Biochem., 124, 378-382 .
[Le 2015] Le, Q.A.; Chang, R.; Kim, Y.H. Rational design of paraoxonase 1 (PON1) for the efficient hydrolysis of organophosphates (2015), Chem. Commun. (Camb.), 51, 14536-14539 .
[Cebi 2015] Cebi, A.; Akgun, E.; Esen, R.; Demir, H.; Cifci, A. The activities of serum paraoxonase and arylesterase and lipid profile in acute myeloid leukemia preliminary results (2015), Eur. Rev. Med. Pharmacol. Sci., 19, 4590-4594 .
[Zargari 2016] Zargari, M.; Sharafeddin, F.; Mahrooz, A.; Alizadeh, A.; Masoumi, P. The common variant Q192R at the paraoxonase 1 (PON1) gene and its activity are responsible for a portion of the altered antioxidant status in type 2 diabetes (2016), Exp. Biol. Med., 241, 1489-1496 .